Caption: The tricarboxylic acid cycle. NAD+, nicotinamide adenine dinucleotide (oxidized); NADH, nicotinamide adenine dinucleotide (reduced); ATP, adenosine triphosphate; ADP, adenosine diphosphate; Pi, inorganic phosphate; GTP, guanosine triphosphate; GDP, guanosine diphosphate; Q, qunione; QH2, dihydroquinone. T1-T15 represent each metabolite of the TCA pathway and the number before the red arrows indicate the number of papers that report an increase in abundance, the number before the green arrows indicates the number of papers that report a decrease in abundance, and the number before the black dashes indicates the number of papers that report no change in abundance.
Paper: Can Alternative Metabolic Pathways and Shunts Overcome Salinity Induced Inhibition of Central Carbon Metabolism in Crops?. Ali Bandehagh, et al. Front Plant Sci. 2020;11:1072. PMC7417600, Figure 3
Pathway figure: Tricarboxylic acid cycle
